(Galf)1 (GlcNAc)2 (Man)7
KEGG glycan G04748

## Properties
  Mass: 1721.5
  Composition: (Galf)1 (GlcNAc)2 (Man)7

## Cross-references
  CCSD
  GlyTouCan: G17490CY
  JCGGDB: JCGG-STR011172

## References
  Takayanagi T et al. Novel structures of N-linked high-mannose type oligosaccharides containing alpha-D-galactofuranosyl linkages in Aspergillus niger alpha-D-glucosidase. Carbohydr Res 256:149-58 (1994) PMID:8194071
